# HMGCL, 3-hydroxymethyl-3-methylglutaryl-CoA lyase (Macaca mulatta)

Lipid-related gene in the LIPID MAPS Proteome Database (LMP014214). Gene ID 710833.

Alternate names: 3-hydroxymethyl-3-methylglutaryl-CoA lyase; 3-hydroxymethyl-3-methylglutaryl-Coenzyme A lyase (hydroxymethylglutaricaciduria);
Map Location: chromosome:1